NAD+ biosynthesis via the salvage pathway, circadian regulation, and P7C3-mediated NAMPT enhancement
Neurotherapeutic Capacity of P7C3 Agents for the Treatment of Traumatic Brain Injury. Meghan O. Blaya, et al. Neuropharmacology. ;145(Pt B):268-282. PMC6309509, F3

NAD+ biosynthesis via the salvage pathway, circadian regulation, and P7C3-mediated NAMPT enhancement. NAMPT (green) catalyzes the conversion of nicotinamide to NMN, which is then converted to NAD+ (dark blue) through the activity of NMNATs (yellow). NAD+ is a critical cosubstrate for the downstream enzymatic activity of PARPs, SIRTs, and cADPR synthases, which have extensive influence on cellular function, viability, and organism homeostasis. The circadian clock and NAD+-dependent SIRT1 (purple) regulate the transcription of NAMPT (right inset). Oscillations in NAMPT levels rely on SIRT1 transcription, maintaining a positive feedback cycle between NAMPT, NAD+, and SIRT1. P7C3 compounds (red triangle) bind to and enhance the activity of neuronal NAMPT thereby increasing cellular NAD+ levels. NAD+-mediated neuroprotection implicates SIRT1 signaling cascades, critical prosurvival pathways governing a multitude of cellular processes associated with viability, repair, inflammation, and neurogenesis. BMAL1, brain muscle ARNT-like protein 1; cADPR, cyclic ADP (adenosine diphosphate) ribose; CLOCK, circadian locomotor output cycles kaput; NAD, nicotinamide adenine dinucleotide; NAMPT, nicotinamide phosphoribosyltransferase; NMN, nicotinamide mononucleotide; NMNAT, nicotinamide mononucleotide adenylyltransferease; PARP, poly ADP ribose polymerase; SIRT1, sirtuin-1.

Candidate Homo sapiens genes, from OCR of the figure and alias matching: NAMPT
